Organism: Bacillus subtilis 168
Source: SubtiWiki functional category

Genes and their functions:
- yvqK (BSU_33150): unknown
   product: ATP:cob(I)alamin adenosyltransferase
   EC: 2.5.1.17
   reaction: 2 ATP + 2 cob(II)yrinate a,c diamide + reduced [electron-transfer flavoprotein] => 2 adenosylcob(III)yrinate a,c-diamide + 3 H+ + oxidized [electron-transfer flavoprotein] + 2 triphosphate (according to UniProt); 2 ATP + 2 cob(II)alamin + reduced [electron-transfer flavoprotein] => 2 adenosylcob(III)alamin + 3 H+ + oxidized [electron-transfer flavoprotein] + 2 triphosphate (according to UniProt)
- yvrA (BSU_33160): uptake of cobalamin
   product: ABC transporter (ATP binding domain)
- yvrB (BSU_33170): uptake of cobalamin
   product: ABC transporter (membrane domain)
   localization: cell membrane (according to UniProt)
- yvrC (BSU_33180): uptake of cobalamin
   product: ABC transporter (binding protein)
   localization: cell membrane (according to UniProt)

This is the category Biosynthesis/ acquisition of cobalamine (B12))

Parent categories: Metabolism > Additional metabolic pathways > Biosynthesis of cofactors
